Organism: Metamycoplasma hominis (Mycoplasma hominis)

Sub-pathway: carbamoyl phosphate from L-arginine
Step 1 of 2: Arginine deiminase, gene arcA, UniProt P41141, EC 3.5.3.6
  L-arginine + H2O = L-citrulline + NH4(+) [RHEA:19597]
  Location: Cytoplasm

Pathway: L-arginine degradation via ADI pathway (amino-acid degradation) in Metamycoplasma hominis (Mycoplasma hominis).
